Category: IgE RESPONSIVENESS, ATOPIC
Organism: Homo sapiens
Source: DisGeNet, disease

Members (8):
- HAVCR1, IL21R, IL4R, MS4A2, PHF11, PLA2G7, SELP, SPINK5